EXOC4 (Homo sapiens): relations recorded in Comparative Toxicogenomics Database
Pathway Commons computed the links between genes from records about chemicals. Many just mean that two genes share a chemical or a treatment in the cited papers.

EXOC4 has its expression controlled by FGF2 [PMID 37664457]; NOG [PMID 27188386].
EXOC4 has its state changed by AQP7 [PMID 11972053, 32406909]; AQP9 [PMID 11972053, 19341753, 32406909]; AS3MT [PMID 28537708, 32406909]; CTSL [PMID 23968587, 32406909]; GSTO1 [PMID 16930657, 32406909]; PNP [PMID 12928150, 19248796, 32406909]; SLCO1B1 [PMID 16479312, 32406909].
EXOC4 is affected by (-)-epigallocatechin 3-gallate [PMID 22079256]; 2,2',4,4'-Tetrabromodiphenyl ether [PMID 31675489]; 2,4,6-tribromophenol [PMID 31675489]; 2,4-dibromophenyl 2,4,6-tribromophenyl ether [PMID 31675489]; 2-methylcholine [PMID 21179406]; 3,3',5,5'-tetrabromobisphenol A [PMID 31675489]; Arsenic [PMID 25304211]; Bisphenol B [PMID 34186270]; N-Nitrosopyrrolidine [PMID 32234424]; O-methyleugenol [PMID 32234424]; acrolein [PMID 32699268, 32845096]; aflatoxin B1 [PMID 20106945, 21641981, 22100608, 27153756, 30157460]; alpha-pinene [PMID 32699268]; aristolochic acid A [PMID 33212167]; arsenite(3-) [PMID 32406909]; benzo[a]pyrene [PMID 20064835, 20106945, 21632981, 22316170, 26238291]; benzo[a]pyrene diol epoxide I [PMID 26238291]; bisphenol A [PMID 29275510, 31675489]; cadmium dichloride [PMID 26472689]; caffeine [PMID 35688186]; cisplatin [PMID 22023808, 27392435, 27594783]; clothianidin [PMID 31626844]; copper(II) sulfate [PMID 19549813]; decabromodiphenyl ether [PMID 31675489]; dorsomorphin [PMID 27188386].
EXOC4 is affected by doxorubicin [PMID 29803840]; formaldehyde [PMID 23649840]; irinotecan [PMID 18927307]; ivermectin [PMID 32959892]; methylmercury chloride [PMID 28001369]; ozone [PMID 32699268, 32845096, 35430440]; potassium chromate [PMID 22079256]; quercetin [PMID 21632981, 35688186]; sodium arsenite [PMID 30528433]; temozolomide [PMID 31758290]; trichostatin A [PMID 24935251]; valproic acid [PMID 27188386]; volatile organic compound [PMID 32699268].
EXOC4 is in a complex with G3BP1.